Curated chemical-gene interactions, Comparative Toxicogenomics Database
Organism: Gadus morhua

The compound results in increased secretion of protein:
- VTG3 (PMID 39087390)

Compound: 1,1-bis(4-hydroxyphenyl)-2,2-dichloroethylene (MeSH C000705689)
